MNXR108258: 6-methylsalicylate carboxy-lyase

Reaction: CO2 + 3-methylphenol = H(+) + 6-methylsalicylate
Mass and charge balanced.
Compounds:
- CO2 (MNXM13; chebi:16526), CO2, charge 0, SMILES O=C=O
- 3-methylphenol (MNXM2330; chebi:17231), C7H8O, charge 0, SMILES CC1=CC(O)=CC=C1
- H(+) (MNXM1; mnx:PROTON), H, charge 1, SMILES [H+]
- 6-methylsalicylate (MNXM2093; chebi:36658), C8H7O3, charge -1, SMILES CC1=CC=CC(O)=C1C(=O)[O-]
EC numbers: 4.1.1.52 (6-methylsalicylate decarboxylase)

The same reaction in each source database:
- KEGG R03567 (6-methylsalicylate carboxy-lyase): 6-Methylsalicylate <=> 3-Cresol + CO2
- MetaCyc 6-METHYLSALICYLATE-DECARBOXYLASE-RXN: 6-methylsalicylate + H+ => 3-methylphenol + CO2
- Rhea 23112: 6-methylsalicylate + H(+) = 3-methylphenol + CO2
- ModelSEED rxn02546 (6-Methylsalicylate carboxy-lyase; 6-MSA decarboxylase; 6-methylsalicylate carboxy-lyase; 6-methylsalicylate carboxy-lyase (3-methylphenol-forming); 6-methylsalicylate decarboxylase; 6-methylsalicylic acid (2,6-cresotic acid) decarboxylase; R03567): H+ + 6-Methylsalicylate = CO2 + m-Cresol
